Kinetic measurements of one enzymatic reaction
Bacillus subtilis: phenylalanine---tRNA ligase (EC 6.1.1.20), pheS (P17921), pheT (P17922), pheS (P17921). Source: Kinetic properties of pure overproduced Bacillus subtilis phenylalanyl-tRNA synthetase do not favour its in vivo inhibition by ochratoxin A (PMID 8325392).
  forward direction; recombinant; pH 7.2; Km(L-Phenylalanine) 2.8e-05 M, concentration(tRNA(Phe)) 0.8 mg/ml, concentration(L-Phenylalanine) 2e-05 to 0.00015 M, concentration(ATP) 0.002 M
  forward direction; inhibited by Ochratoxine A; rate law Inhibition; recombinant; pH 7.2, 30 °C; concentration(tRNA(Phe)) 0.8 mg/ml, Ki(Ochratoxine A) 0.0008 M, concentration(ATP) 0.002 M, concentration(L-Phenylalanine) 2e-05 to 0.0003 M, concentration(Ochratoxine A) 0.001 to 0.003 M
  forward direction; inhibited by Ochratoxine A; rate law Inhibition; recombinant; pH 7.2; concentration(Ochratoxine A) 0.002 to 0.005 M, concentration(tRNA(Phe)) 0.8 mg/ml, concentration(L-Phenylalanine) 2e-05 to 8e-05 M, concentration(ATP) 0.002 M, Ki(Ochratoxine A) 0.00433 M
Escherichia coli: phenylalanine---tRNA ligase (EC 6.1.1.20), pheS (P08312), pheT (P07395). Source: New class of bacterial phenylalanyl-tRNA synthetase inhibitors with high potency and broad-spectrum activity (PMID 14742205).
  forward direction; rate law Michaelis-Menten; pH 7.6, 22 °C; concentration(L-Phenylalanine) 1e-06 to 1.6e-05 M, concentration(ATP) 0.0075 M, Km(L-Phenylalanine) 1.9e-06 M
  forward direction; inhibited by Phenyl-thiazolylurea-sulfonamido-tryptamine; rate law Competitive inhibition; pH 7.6, 22 °C; Ki(Phenyl-thiazolylurea-sulfonamido-tryptamine) 2.1e-08 M, concentration(ATP) 0.0075 M, concentration(L-Phenylalanine) 1e-06 to 1.6e-05 M, concentration(Phenyl-thiazolylurea-sulfonamido-tryptamine) 0 to 1.56e-07 M

Reaction: ATP + L-Phenylalanine + tRNA(Phe) <-> Diphosphate + AMP + L-Phenylalanyl-tRNA(Phe) (SABIO-RK)